7,8-dihydro-8-ethyl-2-(4-bicyclo(2.2.2)octan-1-ol)-4-propyl-1H-imidazo(2,1-i)purin-5(4H)-one
organism not stated, Comparative Toxicogenomics Database, MeSH C517059

Interactions in context:
- 7,8-dihydro-8-ethyl-2-(4-bicyclo(2.2.2)octan-1-ol)-4-propyl-1H-imidazo(2,1-i)purin-5(4H)-one binds to and results in decreased activity of ADORA1 protein (PMID 21675777)
